Sibopirdine (USAN/INN)
KEGG drug D05833

Properties:
- Formula: C23H18N4. H2O
- Exact mass: 368.1637
- Mol weight: 368.43

Efficacy:
- Dementia therapeutic agent

Comment:
- Alzheimer's disease treatment (cognition enhancer)

Cross-references:
- CAS: 139781-09-2
- PubChem: 47207494
- LigandBox: D05833
